Pathway figure: The mechanism of retinoic acid stimulation of NIS expression by modifying signal transduction pathways in breast cancer and thyroid cells, based on the results of the inhibitor studies
Paper: Retinoic Acid Stimulation of the Sodium/Iodide Symporter in MCF-7 Breast Cancer Cells Is Meditated by the Insulin Growth Factor-I/Phosphatidylinositol 3-Kinase and p38 Mitogen-Activated Protein Kinase Signaling Pathways. Takahiko Kogai, et al. J Clin Endocrinol Metab. 2008 May;93(5):1884-1892. PMC2386284, Figure 5
Text mining of the figure suggests these Homo sapiens genes: IGF1, IRS1, RAC1, PAX8

Caption: A model of the mechanism of retinoic acid stimulation of NIS expression by modifying signal transduction pathways in breast cancer and thyroid cells, based on the results of the inhibitor studies. The IGF-I receptor/PI3K pathway is likely responsible for the tRA-induction of NIS through formation of RAR/RXR heterodimers. The p38 MAPK cascade is required for NIS expression in both cells types. Pax8, Paired box protein-8; CREB, cAMP-responsive element binding protein; Rap1, Ras-related protein-1; MKK, MAPK kinase; IRS1, insulin receptor substrate-1; RA, retinoic acid; Rac1, ras-related C3 botulinum toxin substrate 1.
